L-proline biosynthesis in Enterococcus faecalis (strain ATCC 700802 / V583)

Class: Amino-acid biosynthesis

Sub-pathway: L-glutamate 5-semialdehyde from L-glutamate
Step 1 of 2: Glutamate 5-kinase, gene proB (EF_0038), UniProt Q839W2, EC 2.7.2.11
  L-glutamate + ATP = L-glutamyl 5-phosphate + ADP [RHEA:14877]
  Location: Cytoplasm
  Function: Catalyzes the transfer of a phosphate group to glutamate to form L-glutamate 5-phosphate.
  Evidence for the pathway: by sequence model
Step 2 of 2: Gamma-glutamyl phosphate reductase, gene proA (EF_0037), UniProt Q839W3, EC 1.2.1.41
  L-glutamate 5-semialdehyde + phosphate + NADP(+) = L-glutamyl 5-phosphate + NADPH + H(+) [RHEA:19541]
  Location: Cytoplasm
  Function: Catalyzes the NADPH-dependent reduction of L-glutamate 5-phosphate into L-glutamate 5-semialdehyde and phosphate. The product spontaneously undergoes cyclization to form 1-pyrroline-5-carboxylate.
  Evidence for the pathway: by sequence model
